STAT4 (signal transducer and activator of transcription 4)
Homo sapiens, PhosphoSitePlus regulatory sites

Protein type: DNA-binding; Transcription factor
UniProt: Q14765

Modified sites with a known effect (3):
- K667 acetylation: YLYPDIPkDKAFGKH | function: intracellular localization; phosphorylation | process: cell differentiation, induced | protein binding: JAK2 (induced) | note: nuclear translocation,  required for JAK2-STAT4 complex formation | PMID 35614130
- Y693 phosphorylation: TERGDKGyVPSVFIP | function: molecular association, regulation; intracellular localization | process: cell differentiation, inhibited; transcription, induced | protein binding: STAT4 (induced); LIFR (induced); STAT3 (induced) | other binding: DNA (induced) | PMID 30770344; 32213463
- S713 phosphorylation: SDSTEPHsPSDLLPM | function: molecular association, regulation; enzymatic activity, inhibited | process: transcription, inhibited | protein binding: LIFR (disrupted) | note: inhibits STAT3 activity | PMID 30770344
